Organism: Escherichia coli K-12 MG1655
General function: transmembrane transport
Specific function: Confers the resistance against fosmidomycin.

## Gene Ontology
Function: cellular response to DNA damage stimulus; integral component of membrane; plasma membrane; response to antibiotic; transmembrane transport

Protein: Fosmidomycin resistance protein (fsr, b0479, UniProt P52067)